Subunit: SLC30A7
Organism: Homo sapiens

Complexes listed under this subunit:
1. ZNT7 proton-coupled zinc antiporter complex: SLC30A7 x2 [ComplexPortal, PDB; PMID 21548772, 15994300, 33485965, 14755292, 37553324; PDB:8J7T, PDB:8J7Y, PDB:8j80, PDB:8j7v, PDB:8J7U, PDB:8J80, PDB:8j7x, PDB:8J7W]